Reaction: L-4-Hydroxy-2-oxoglutarate <-> Pyruvate + Glyoxylate (SABIO-RK)
KEGG Reaction: R10283
MetaNetX Reaction: MNXR113640
Rhea Reaction: 35640
MetaCyc Reaction: RXN-13990

Bos taurus: 4-hydroxy-2-oxoglutarate aldolase (EC 4.1.3.16), HOGA1 (Q0P5I5). Source: 2-Keto-4-hydroxyglutarate aldolase: purification and characterization of the homogeneous enzyme from bovine kidney (PMID 1587831).
  L-4-Hydroxy-2-oxoglutarate => Glyoxylate + Pyruvate; tissue kidney; rate law Michaelis-Menten; pH 8.3, 37 °C; Km(L-4-Hydroxy-2-oxoglutarate) 2.4e-05 M, concentration(unknown compound) 0.0013 mg/ml, Vmax 0.0002017 mol s^-1 g^-1